MNXR204260: reaction in the MetaNetX namespace

Reaction: Arsenobetaine [side 1] = Arsenobetaine [side 2]
Mass and charge balanced. Transport between compartments.

The same reaction in each source database:
- VMH ARSENBtex: Arsenobetaine [extracellular] => Arsenobetaine [periplasm]
